Organism: Herminiimonas arsenicoxydans

Sub-pathway: S-adenosyl-L-methionine from L-methionine
Step 1 of 1: S-adenosylmethionine synthase, gene metK (HEAR2952), UniProt A4G977, EC 2.5.1.6
  L-methionine + ATP + H2O = S-adenosyl-L-methionine + phosphate + diphosphate [RHEA:21080]
  Cofactors: Mg(2+), K(+)
  Location: Cytoplasm
  Function: Catalyzes the formation of S-adenosylmethionine (AdoMet) from methionine and ATP. The overall synthetic reaction is composed of two sequential steps, AdoMet formation and the subsequent tripolyphosphate hydrolysis which occurs prior to release of AdoMet from the enzyme.
  Evidence for the pathway: by sequence model

Pathway: S-adenosyl-L-methionine biosynthesis (amino-acid biosynthesis) in Herminiimonas arsenicoxydans.
